Pathway figure: Biosynthetic pathway of tocopherols in plants
Paper: Over-expression of a γ-tocopherol methyltransferase gene in vitamin E pathway confers PEG-simulated drought tolerance in alfalfa. Jiangtao Ma, et al. BMC Plant Biol. 2020;20:226. PMC7238615, Fig. 1
Candidate Homo sapiens genes, from OCR of the figure and alias matching: PDP1, HPPD

Caption: The biosynthetic pathway of tocopherols in plants. G3P: glyceraldehyde 3-phosphate; PA: pyruvic acid; HPP: hydroxyphenylpyruvate; HPPD: HPP dioxygenase; PDP: phytyl diphosphate; HGA: homogentisic acid; HPT: HGA phytyltransferase; MPBQ: 2-methyl-6-phytyl-1,4-benzoquinol; DMPBQ: 2,3-dimethyl-6-phytyl-1,4-benzoquinol; MT: MPBQ methyltransferase; TC: tocopherol cyclase; γ-TMT: γ-tocopherol methyltransferase
